Relations of Homo sapiens TUBG1 in Comparative Toxicogenomics Database, through Pathway Commons
This database curates links between chemicals and genes. Its gene-to-gene pairs are inferred by rule, often only because both genes are linked to the same chemical, so the cited papers may not show a direct effect.

TUBG1 has its expression controlled by PIK3CA [PMID 20453058].
TUBG1 is affected by (-)-demecolcine [PMID 23649840]; 2,4,6-tribromophenol [PMID 31675489]; 2,4-dibromophenyl 2,4,6-tribromophenyl ether [PMID 31675489]; 3,3',5,5'-tetrabromobisphenol A [PMID 31675489]; 5-aza-2'-deoxycytidine [PMID 23300844]; Arsenic Trioxide [PMID 20458559]; Copper [PMID 20971185]; Enterolactone [PMID 19167446]; Lactic Acid [PMID 30851411]; N(alpha)-methyl-L-tryptophan [PMID 31054353]; Resveratrol [PMID 19167446]; Vincristine [PMID 20624997, 23649840]; acrylamide [PMID 32763439]; all-trans-retinoic acid [PMID 33167477]; aristolochic acid A [PMID 33212167]; cadmium dichloride [PMID 24527689]; carmustine [PMID 15980968]; cisplatin [PMID 23300844]; cobalt dichloride [PMID 19376846]; copper(II) sulfate [PMID 19549813]; coumestrol [PMID 19167446]; cyclosporin A [PMID 20106945, 25562108]; decabromodiphenyl ether [PMID 31675489]; diallyl trisulfide [PMID 34995734]; dioxygen [PMID 26516004].
TUBG1 is affected by doxorubicin [PMID 29803840]; ivermectin [PMID 32959892]; methylmercury chloride [PMID 23179753]; picoxystrobin [PMID 33512557]; rotenone [PMID 33512557]; sarin [PMID 19522546]; sodium arsenite [PMID 24942733, 28595984, 34032870]; thapsigargin [PMID 22378314]; tunicamycin [PMID 22378314]; valproic acid [PMID 23179753, 25979313, 29154799].
TUBG1 is in a complex with LRRK2.